# (S)-2-Hydroxyglutarate
KEGG compound C03196

## Properties
* Formula: C5H8O5
* Exact mass: 148.0372
* Mol weight: 148.11

## Reactions
* (S)-2-Hydroxyglutarate + Acceptor <=> 2-Oxoglutarate + Reduced acceptor (R00298, EC 1.1.99.2)
* Glutarate + 2-Oxoglutarate + Oxygen <=> (S)-2-Hydroxyglutarate + Succinate + CO2 (R12216, EC 1.14.11.64)
* (S)-2-Hydroxyglutarate + Quinone <=> 2-Oxoglutarate + Hydroquinone (R12217, EC 1.1.5.13)

## Pathways
* Lysine degradation (map00310)
* Metabolic pathways (map01100)
* Microbial metabolism in diverse environments (map01120)

## Modules
* Lysine degradation, bacteria, L-lysine => succinate (M00956)
* Lysine degradation, bacteria, L-lysine => glutarate => succinate/acetyl-CoA (M00957)

## Cross-references
* CAS: 13095-48-2
* PubChem: 6073
* ChEBI: 16782 32797
* PDB-CCD: S2G[PDBj]
* J-GLOBAL: J737.829G
